Left side:
- 7,8-dihydrofolate [dihydrofolate(2−)]: CHEBI:57451; formula C19H19N7O6, charge -2; SMILES Nc1nc2c(c(=O)[nH]1)N=C(CNc1ccc(C(=O)N[C@@H](CCC(=O)[O-])C(=O)[O-])cc1)CN2
- NADP(+) [NADP(3−)]: CHEBI:58349; formula C21H25N7O17P3, charge -3; SMILES NC(=O)c1ccc[n+]([C@@H]2O[C@H](COP(=O)([O-])OP(=O)([O-])OC[C@H]3O[C@@H](n4cnc5c(N)ncnc54)[C@H](OP(=O)([O-])[O-])[C@@H]3O)[C@@H](O)[C@H]2O)c1
Right side:
- folate [folate(2−)]: CHEBI:62501; formula C19H17N7O6, charge -2; SMILES Nc1nc2ncc(CNc3ccc(C(=O)N[C@@H](CCC(=O)[O-])C(=O)[O-])cc3)nc2c(=O)[nH]1
- NADPH [NADPH(4−)]: CHEBI:57783; formula C21H26N7O17P3, charge -4; SMILES NC(=O)C1=CN([C@@H]2O[C@H](COP(=O)([O-])OP(=O)([O-])OC[C@H]3O[C@@H](n4cnc5c(N)ncnc54)[C@H](OP(=O)([O-])[O-])[C@@H]3O)[C@@H](O)[C@H]2O)C=CC1
- H(+) [hydron]: CHEBI:15378; formula H, charge 1; SMILES [H+]
Reaction SMILES (left to right): NC1=NC2=C(N=C(CNC3=CC=C(C(=O)N[C@@H](CCC(=O)[O-])C(=O)[O-])C=C3)CN2)C(=O)N1.NC(=O)C1=CC=C[N+]([C@@H]2O[C@H](COP(=O)([O-])OP(=O)([O-])OC[C@H]3O[C@@H](N4C=NC5=C4N=CN=C5N)[C@H](OP(=O)([O-])[O-])[C@@H]3O)[C@@H](O)[C@H]2O)=C1>>NC1=NC2=C(N=C(CNC3=CC=C(C(=O)N[C@@H](CCC(=O)[O-])C(=O)[O-])C=C3)C=N2)C(=O)N1.NC(=O)C1=CN([C@@H]2O[C@H](COP(=O)([O-])OP(=O)([O-])OC[C@H]3O[C@@H](N4C=NC5=C4N=CN=C5N)[C@H](OP(=O)([O-])[O-])[C@@H]3O)[C@@H](O)[C@H]2O)C=CC1.[H+]
Status: approved, chemically balanced.

These participants make up RHEA:31103: 7,8-dihydrofolate + NADP(+) = folate + NADPH + H(+)
Gene Ontology function: GO:0033560 folate reductase activity
Cross-references: Reactome R-HSA-197963.3; Reactome R-HSA-9709098.2; KEGG R02236
